Reaction: (2S)-2-hydroxy-4-oxobutane-1,2,4-tricarboxylate (MNXM1522) = pyruvate (MNXM23) + oxaloacetate (MNXM46)
Mass and charge balanced.
Compounds:
- (2S)-2-hydroxy-4-oxobutane-1,2,4-tricarboxylate (MNXM1522; chebi:142706), C7H5O8, charge -3, SMILES O=C([O-])C[C@@](O)(CC(=O)C(=O)[O-])C(=O)[O-]
- pyruvate (MNXM23; chebi:15361), C3H3O3, charge -1, SMILES CC(=O)C(=O)[O-]
- oxaloacetate (MNXM46; chebi:16452), C4H2O5, charge -2, SMILES O=C([O-])CC(=O)C(=O)[O-]

The same reaction in each source database:
- KEGG: 4-Carboxy-4-hydroxy-2-oxoadipate <=> Oxaloacetate + Pyruvate
- MetaCyc: 2-hydroxy-4-oxobutane-1,2,4-tricarboxylate <=> pyruvate + oxaloacetate
- Rhea: 2-hydroxy-4-oxobutane-1,2,4-tricarboxylate = oxaloacetate + pyruvate
- SABIO-RK: 4-Carboxy-4-hydroxy-2-oxoadipate = Pyruvate + Oxaloacetate
- ModelSEED: 4-Carboxy-4-hydroxy-2-oxoadipate = Pyruvate + Oxaloacetate

Names: 4-carboxy-4-hydroxy-2-oxoadipate oxaloacetate-lyase (pyruvate-forming); 4-Hydroxy-4-carboxymethyl-2-oxoglutarate pyruvate-lyase; 4-carboxy-4-hydroxy-2-oxoadipate aldolase; R00350; 4-hydroxy-4-methyl-2-oxoglutarate aldolase
EC numbers: 4.1.3.17 (4-hydroxy-4-methyl-2-oxoglutarate aldolase)
Source identifiers: KEGG R00350, MetaCyc RXN-2464, Rhea 28935, SABIO-RK 823, ModelSEED rxn00255
MetaNetX MNXR106486
